Signaling by TGFB family members

Organism: Homo sapiens
Source: Reactome R-HSA-9006936

The human genome encodes 33 TGF-beta family members, including TGF-beta itself, as well as bone morphogenetic protein (BMP), activin, nodal and growth and differentiation factors (GDFs). This superfamily of ligands generally binds as dimers to hetero-tetrameric cell-surface receptor serine/threonine kinases to activate SMAD-dependent and SMAD-independent signaling (reviewed in Morikawa et al, 2016; Budi et al, 2017).
Signaling by the TGF-beta receptor complex is initiated by TGF-beta. TGF-beta (TGFB1), secreted as a homodimer, binds to TGF-beta receptor II (TGFBR2), inducing its dimerization and formation of a stable hetero-tetrameric complex with TGF-beta receptor I homodimer (TGFBR1). TGFBR2-mediated phosphorylation of TGFBR1 triggers internalization of the heterotetrameric TGF beta receptor complex (TGFBR) into clathrin coated endocytic vesicles and recruitment of cytosolic SMAD2 and SMAD3, which act as R-SMADs for TGF beta receptor complex. TGFBR1 phosphorylates SMAD2 and SMAD3, promoting their association with SMAD4 (known as Co-SMAD). In the nucleus, the SMAD2/3:SMAD4 heterotrimer binds target DNA elements and, in cooperation with other transcription factors, regulates expression of genes involved in cell differentiation. For a review of TGF-beta receptor signaling, please refer to Kang et al. 2009.
Signaling by BMP is triggered by bone morphogenetic proteins (BMPs). BMPs can bind type I receptors in the absence of type II receptors, but the presence of both types dramatically increases binding affinity. The type II receptor kinase transphosphorylates the type I receptor, leading to recruitment and phosphorylation of SMAD1, SMAD5 and SMAD8, which function as R-SMADs in BMP signalling pathways. Phosphorylated SMAD1, SMAD5 and SMAD8 form heterotrimeric complexes with SMAD4, the only Co-SMAD in mammals. The SMAD1/5/8:SMAD4 heterotrimer regulates transcription of genes involved in development of many tissues, including bone, cartilage, blood vessels, heart, kidney, neurons, liver and lung. For review of BMP signaling, please refer to Miyazono et al. 2010.
Signaling by activin is triggered when an activin dimer (activin A, activin AB or activin B) binds the type II receptor (ACVR2A, ACVR2B). This complex then interacts with the type I receptor (ACVR1B, ACVR1C) and phosphorylates it. The phosphorylated type I receptor phosphorylates SMAD2 and SMAD3. Dimers of phosphorylated SMAD2/3 bind SMAD4 and the resulting ternary complex enters the nucleus and activates target genes. For a review of activin signaling, please refer to Chen et al. 2006.
References, PMID: 27141051, 16636301, 21550381, 30184463, 28552280, 19648010, 19762341

Part of: Signaling Pathways
Contains the pathways:
- Signaling by BMP
- Signaling by TGF-beta Receptor Complex
- Signaling by Activin
- Signaling by TGFBR3

Participating genes (sub-pathways included) (160): ACVR1B, ACVR1C, ACVR2A, ACVR2B, ACVRL1, AGO1, AGO2, AGO3, AGO4, AMH, AMHR2, APH1A, APH1B, ARHGEF18, ARRB1, ARRB2, ATP1B4, BAMBI, BMP10, BMP2, BMPR1A, BMPR1B, BMPR2, CBL, CCNC, CCNK, CCNT1, CCNT2, CDK8, CDK9, CDKN2B, CER1, CGN, CHRDL1, COL1A2, DRAP1, E2F4, E2F5, EP300, F11R, FGF2, FKBP1A, FOXH1, FST, FSTL1, FSTL3, FURIN, GDF2, GIPC1, GREM2, HDAC1, HELLS, INHA, INHBA, INHBB, ITGA8, ITGAV, ITGB1, ITGB3, ITGB5, ITGB6, ITGB8, JUNB, KLF16, LTBP1, LTBP2, LTBP3, LTBP4, MAPK1, MAPK3, MEN1, MIR23B, MIR27B, MIRLET7A1, MMP14, MMP16, MOV10, MTMR4, MYC, MYCN, MYF5, MYF6, MYOD1, MYOG, NCOR1, NCOR2, NCSTN, NEDD4L, NEDD8, NOG, PARD3, PARD6A, PARP1, PMEPA1, PPM1A, PPP1CA, PPP1CB, PPP1CC, PPP1R15A, PRKCZ, PSEN1, PSEN2, PSENEN, RARA, RBL1, RHOA, RNF111, RPS27A, RXRA, SERPINE1, SKI, SKIL, SMAD1, SMAD2, SMAD3, SMAD4, SMAD5, SMAD6, SMAD7, SMAD9, SMURF1, SMURF2, SNW1, SP1, STAT1, STRAP, STUB1, TCF12, TCF3, TCF4, TFDP1, TFDP2, TGFB1, TGFB2, TGFB3, TGFBR1, TGFBR2, TGFBR3, TGIF1, TGIF2, TIMP1, TIMP2, TNRC6A, TNRC6B, TNRC6C, TRIM33, UBA52, UBB, UBC, UBE2D1, UBE2D3, UBE2M, UCHL5, USP15, USP9X, WWTR1, XPO1, YBX1, ZFYVE16, ZFYVE9